E2F6: pathway-derived functional interactions
Reactome functional interaction network. Organism: Homo sapiens.

- E2F6 acts on [expression control, same complex, shared input] EZH2, MGA, RBBP4.
- E2F6 acts on [expression control] BCL7C, BRCA1, CC2D1A, CCNK, CDCA7, CTCFL, DBP, DEAF1, ENO1, ETV4, EZH1, FOXF1, FOXK1, FOXN2, GLO1, GRHL3, GSC, HAMP, HCFC1, HDAC1, HDAC2, HES4, HLF, HNF1A, IGSF1, IRF2, IRF8, KAT5, KEAP1, KLF1, KLF11, KLF5, LYL1, MAGEA12, MAGEA2, MAGEA3, MAGEA9, MAMSTR, MAPK1, MEF2A, MEPCE, MLF1, NCK1, NOP53, NR0B2, NR5A1, NSD2, PBX3, PER3, PHF19, PHF20, POU2F2, PRKCB, PRMT1, RECQL5, REPIN1, RHOXF2, RHOXF2B, RUNX3, SBNO1, SP140, SP3, SP5, SP9, SPIB, SRCAP, SRSF10, STAT5A, STAT5B, TBX21, TCF12, TFAP2C, THAP5, THAP7, ZEB1, ZIM2, ZNF22, ZNF280D, ZNF292, ZNF473, ZNF628, ZNF644, ZNF75A, ZNF785.
- E2F6 inhibits (-) and is acted on by [activation, expression control, inhibition] SP1.
- E2F6 inhibits (-) and is acted on by [activation, inhibition] E2F1.
- E2F6 is acted on by [activation, same complex, shared input] TFDP1, TFDP2.
- E2F6 is acted on by [catalysis] CHEK1.
- E2F6 is acted on by [expression control] JUND, NR3C1.
- E2F6 is functionally linked, without direction, to [same complex, shared input] CBX3, EED, EHMT1, EHMT2, EPC1, L3MBTL2, MAX, PCGF6, RBBP7, RING1, RNF2, SUZ12, YAF2.